Decreased, serotonin transporter activity
Key event 1317, AOP-Wiki

Level of organisation: Molecular
Downstream events: Increased, intracellular sodium (Na+); Increased, intracellular chloride (Cl-); Decreased, extracellular sodium (Na+); Decreased, extracellular chloride (Cl-); Increased, extracellular serotonin; Decreased, intracellular serotonin

Part of:
- Network of SSRIs (selective serotonin reuptake inhibitors) (AOP 214, as key event)
- Mental stress to depression (AOP 221, as key event)
- Mental stress to agitation (AOP 222, as key event)
- SSRI (Selective serotonin reuptake inhibitor) to hypertension (AOP 226, as molecular initiating event)